Rmp64 (MGI:MGI:2384836)
Organism: Mus musculus
Type: Gene Ontology causal activity model

Annotated activities:
- Rmp64 acts causally upstream of or within positive regulation of Notch signaling pathway [PMID 19906856]
- Rmp64 has no recorded molecular function [GO_REF:0000015]
- Rmp64 acts causally upstream of or within negative regulation of neuron differentiation [PMID 19906856]
Other statements:
- Rmp64 (located in nucleus) [PMID 19906856]